NET1: pathway-derived functional interactions
Reactome functional interaction network. Organism: Homo sapiens.

- NET1 acts on [activation, catalysis] RHOA.
- NET1 acts on [catalysis] RAC1, RHOB, RHOC.